Inhibition of the canonical Wnt signaling pathway by a Beta-catenin/CBP inhibitor prevents heart failure by ameliorating cardiac hypertrophy and fibrosis
Inhibition of the canonical Wnt signaling pathway by a β-catenin/CBP inhibitor prevents heart failure by ameliorating cardiac hypertrophy and fibrosis. Thanachai Methatham, et al. Sci Rep. 2021;11:14886. PMC8295328, F5

Substrate metabolism and metabolic flexibility in ICG001-treated TAC mice. Data were normalized to an internal control when the unit is indicated by area ratio. (a) Metabolic profiling in the glycolysis pathway and the TCA cycle of heart tissues from mice in the indicated group (n = 4–5). Lactate, aspartate, and alanine levels were significantly lower in the ICG001-treated TAC mice (blue squares) compared to the vehicle-treated TAC mice. (b) Metabolic profiling in methionine and cysteine showed the oxidative stress index calculated from the ratio of reduced (GSH) and oxidized glutathione (GSSG) (GSH/GSSG) (n = 4–5). (c) Essential amino acid levels in heart tissues from mice in the indicated group (n = 4–5). Statistical significance of distributed data was analyzed by one-way ANOVA followed by Tukey’s multiple comparisons test. ns not significant, ***P < 0.001, **P < 0.01, *P < 0.05 vs. vehicle group. G1P glucose-1-phosphate, G6P glucose-6-phosphate, G3P glycerol-3-phosphate, AKG alpha-ketoglutarate, Glu glutamic acid, Gln glutamine, OAA oxaloacetic acid.
